Protein lipoylation via endogenous pathway in Brucella ovis (strain ATCC 25840 / 63/290 / NCTC 10512)

Class: Protein modification

Sub-pathway: protein N(6)-(lipoyl)lysine from octanoyl-[acyl-carrier-protein]
Step 2 of 2: Lipoyl synthase, gene lipA (BOV_1082), UniProt A5VQP8, EC 2.8.1.8
  [[Fe-S] cluster scaffold protein carrying a second [4Fe-4S](2+) cluster] + N(6)-octanoyl-L-lysyl-[protein] + 2 oxidized [2Fe-2S]-[ferredoxin] + 2 S-adenosyl-L-methionine + 4 H(+) = [[Fe-S] cluster scaffold protein] + N(6)-[(R)-dihydrolipoyl]-L-lysyl-[protein] + 4 Fe(3+) + 2 hydrogen sulfide + 2 5'-deoxyadenosine + 2 L-methionine + 2 reduced [2Fe-2S]-[ferredoxin] [RHEA:16585]
  Cofactors: [4Fe-4S] cluster
  Location: Cytoplasm
  Function: Catalyzes the radical-mediated insertion of two sulfur atoms into the C-6 and C-8 positions of the octanoyl moiety bound to the lipoyl domains of lipoate-dependent enzymes, thereby converting the octanoylated domains into lipoylated derivatives.
  Evidence for the pathway: by sequence model
